Pathway: L-threonine biosynthesis
Organism: Brucella anthropi (strain ATCC 49188 / DSM 6882 / CCUG 24695 / JCM 21032 / LMG 3331 / NBRC 15819 / NCTC 12168 / Alc 37) (Ochrobactrum anthropi)

Class: Amino-acid biosynthesis

Sub-pathway: L-threonine from L-aspartate
Step 4 of 5: Homoserine kinase, gene thrB (Oant_0590), UniProt A6WWG7, EC 2.7.1.39
  L-homoserine + ATP = O-phospho-L-homoserine + ADP + H(+) [RHEA:13985]
  Evidence for the pathway: by sequence model
